Category: Thymic epithelial cells
Organism: Homo sapiens
Source: UniProt tissue, tissue

Members (4):
- ALCAM, HLA-DRA, HLA-DRB1, SECTM1